A lipid-related gene of Mus musculus (LIPID MAPS Proteome Database).

EC Number: 2.4.1.40
Catalytic Activity: UDP-alpha-D-galactose + alpha-L-fucosyl- (1->2)-D-galactosyl-R = UDP + alpha-D-galactosyl-(1->3)-(alpha-L- fucosyl-(1->2))-D-galactosyl-R.
Catalytic Activity: UDP-N-acetyl-alpha-beta-D-galactosamine + glycoprotein-alpha-L-fucosyl-(1->2)-D-galactose = UDP + glycoprotein-N-acetyl-alpha-D-galactosaminyl-(1->3)-(alpha-L- fucosyl-(1->2))-beta-D-galactose.
Cofactor: Name=Mn(2+); Xref=ChEBI:CHEBI:29035; Evidence={ECO:0000250}; Note=Binds 1 Mn(2+) ion per subunit. {ECO:0000250};
Pathway: Protein modification; protein glycosylation.
Similarity: Belongs to the glycosyltransferase 6 family. {ECO:0000305}.
Subcellular Location: Golgi apparatus, Golgi stack membrane; Single-pass type II membrane protein. Secreted. Note=Membrane- bound form in trans cisternae of Golgi. Secreted into the body fluid (By similarity). {ECO:0000250}.
Tissue Specificity: Submaxillary glands (at protein level). {ECO:0000269 PubMed:11278752}.
KEGG pathways: Glycosphingolipid biosynthesis - lacto and neolacto series; Metabolic pathways
GO function: fucosylgalactoside 3-alpha-galactosyltransferase activity (IDA); glycoprotein-fucosylgalactoside alpha-N-acetylgalactosaminyltransferase activity (IDA); metal ion binding (IEA)
GO process: protein glycosylation (IEA)
GO component: extracellular region (IEA); Golgi apparatus (IEA); integral component of membrane (IEA)
Domains: Glycosyl transferase, family 6; Nucleotide-diphospho-sugar transferases

Together, these records describe Abo, ABO blood group (transferase A, alpha 1-3-N-acetylgalactosaminyltransferase, transferase B, alpha 1-3-galactosyltransferase) (Mus musculus).